# RARB
Organism: Homo sapiens
Identifier: P10826
Protein name: Retinoic acid receptor beta

Regulation collected from pathway and interaction resources:
RXRB (Retinoic acid receptor RXR-beta) activates RARB [HINT, HPRD, HuRI, IntAct, SIGNOR, SPIKE, SignaLink3, Wang; PMID 1331778, 26871637, 15604093, 25416956, 32296183, 1310351, 1310259, 12112017, 23331499]
RXRA (Retinoic acid receptor RXR-alpha) activates RARB [HINT, HPRD, SIGNOR, SPIKE, SignaLink3, Wang; PMID 15528208, 29021580, 7565739, 1310351, 14691372, 23331499]
RARB (Retinoic acid receptor beta) activates RARB [HINT, SPIKE; PMID 22355136, 25933005, 31694317, 16081280, 2153268]
NR0B2 (Nuclear receptor subfamily 0 group B member 2) activates RARB [SignaLink3; PMID 11368516, 23331499]
RARA (Retinoic acid receptor alpha) acts on RARB [SPIKE; PMID 16081280, 2164682]
THRA (Thyroid hormone receptor alpha) activates RARB [SIGNOR, SignaLink3; PMID 15650024, 23331499]
PRKD2 (Serine/threonine-protein kinase D2) acts on RARB [PhosphoPoint, SPIKE; PMID 15231748]
Signalling regulators without a cited paper, each activates RARB: AKT1, MAPK1, MAPK14, MAPK3 [Wang]
RARB (Retinoic acid receptor beta) induces transcription of RARB [ExTRI, PAZAR, RegNetwork, TFe, TRED, TRRUST, DoRothEA confidence A; PMID 10629091, 10734315, 10929206, 11158236, 11358817, 11683489, 11979430, 11980632, 12392082, 12767074, 12943740, 15651062, 15959780, 1650576, 16613989, 1668276, 16806674, 17622583, 17804711, 18075297, 20426865, 21554977, 7923214, 8388240, 8389001, 8397452, 9343411, 9343423, 9500212, 2153268]
RARA (Retinoic acid receptor alpha) induces transcription of RARB [DoRothEA-A, ExTRI, PAZAR, RegNetwork, TRED, TRRUST, DoRothEA confidence A; PMID 10629053, 10629091, 10929206, 11497266, 11839811, 1316240, 1318502, 14528273, 1650576, 16613989, 16782888, 16832676, 2153268, 2164682, 7969156, 8001825, 8388240, 9108446, 9184230]
RARG (Retinoic acid receptor gamma) induces transcription of RARB [ExTRI, RegNetwork, TRED, TRRUST, DoRothEA confidence A; PMID 10075839, 10929206, 1310259, 1650576]
CREB1 (Cyclic AMP-responsive element-binding protein 1) induces transcription of RARB [DoRothEA-A, PAZAR, RegNetwork, TRED, DoRothEA confidence A; PMID 2153268, 2164682, 7969156]
MYC (Myc proto-oncogene protein) represses transcription of RARB [DoRothEA-A, HTRI, HTRIdb, RegNetwork, TFactS, TRED, DoRothEA confidence A; PMID 11085504, 12695333]
PPARG (Peroxisome proliferator-activated receptor gamma) induces transcription of RARB [ExTRI, NTNU.Curated, RegNetwork, TRED, TRRUST, DoRothEA confidence A; PMID 12839938, 18075297]
RXRB (Retinoic acid receptor RXR-beta) induces transcription of RARB [ExTRI, NTNU.Curated, SIGNOR; PMID 12767074, 1310351]
EP300 (Histone acetyltransferase p300) induces transcription of RARB [ENCODE-proximal, GOA; PMID 17641689]
FOXD3 (Forkhead box protein D3) induces transcription of RARB [TRRUST, DoRothEA confidence D; PMID 23058321]
HDAC1 (Histone deacetylase 1) represses transcription of RARB [TRRUST; PMID 14731134]
JUN (Transcription factor Jun) induces transcription of RARB [HOCOMOCO, TRRUST, DoRothEA confidence A; PMID 9377582]
MED1 (Mediator of RNA polymerase II transcription subunit 1) represses transcription of RARB [GOA; PMID 16723356]
PBRM1 (Protein polybromo-1) induces transcription of RARB [SIGNOR; PMID 15601824]
SNW1 (SNW domain-containing protein 1) induces transcription of RARB [TRRUST; PMID 19934264]
STAT5A (Signal transducer and activator of transcription 5A) induces transcription of RARB [GOA; PMID 12393611]
Transcription factors without a cited paper, each regulates transcription of RARB: RXRA [ENCODE-proximal, IntAct, ReMap, DoRothEA confidence B]
hsa-miR-146;hsa-miR-146a targets the mRNA of RARB [miRTarBase; PMID 27011326, 34238300]
hsa-miR-146b-5p targets the mRNA of RARB [miRTarBase; PMID 27011326, 34238300]
hsa-miR-16-2-3p targets the mRNA of RARB [miRTarBase; PMID 20309880]
hsa-miR-30c targets the mRNA of RARB [miRTarBase; PMID 24623846]
Small molecules without a cited paper, each acts on RARB: 444795, 449171 [CancerDrugsDB]
Binding partners, no direction known: EP300 [SPIKE, Wang; PMID 8779723]; NCOA1 [BioGRID, HINT, HPRD, Lit-BM-17, SPIKE; PMID 8754792, 17363140, 22355136, 25933005, 31694317, 12665583, 15604093]; NCOA3 [HPRD, Wang; PMID 12665583]; NCOR2 [HINT, HPRD, Wang; PMID 12665583, 15604093]; NRIP1 [SPIKE, Wang; PMID 12403842]; SMAD2 [HPRD, SPIKE; PMID 15231748]

Intercellular roles and location: intracellular, receptor
SIGNOR pathways: Oxytocin signaling; Retinoic acid Signaling
SignaLink pathways: Nuclear hormone receptor